Category: SLC49 family of FLVCR-related heme transporters
Organism: Homo sapiens
Source: scConnect, family

Members (4):
1. FLVCR1, FLVCR2, SLC49A3, SLC49A4